# chymotrypsin like elastase
Organism: Homo sapiens
Source: HGNC, functional category of intercellular communication
Parent category: extracellular peptidase

Members (5):
- CELA1, CELA2A, CELA2B, CELA3A, CELA3B